Premetazoan origin of the Hippo signaling pathway.
Premetazoan origin of the Hippo signaling pathway. Arnau Sebé-Pedrós, et al. Cell Rep. ;1(1):13-20. PMC3406323, F1

(A) Schematic representation of the Hippo pathway evolution. The canonical metazoan Hippo pathway is shown on the left. The colours correspond to the three main steps in the evolution of the pathway, as shown in the cladogram (white=eukaryotes, red=unikonts, green=Holozoa, grey=Metazoa). Dots indicate origin and crosses indicate losses. Asterisks in Expanded (Ex) and Four-jointed (Fj) indicate these genes are exclusive to Bilateria.(B) Schematic representation of the eukaryotic tree of life showing the distribution of the different components of the Hippo pathway. A black dot indicates the presence of clear homologs, while a striped white-black dot indicates the presence of putative or degenerate homologs. Absence of a dot indicates that a homolog is lacking in that taxon. The taxon sampling for Bilateria includes Homo sapiens, Drosophila melanogaster, Daphnia pulex and Capitella teleta; other fungi includes the Ascomytoca Neurospora crassa and the Basidiomycota Ustilago maydis; Amoebozoa includes Acanthamoeba castellanii and Dictyostelium discoideum; other eukaryotes includes Arabidopsis thaliana, Chlamydomonas reinhardtii, Naegleria gruberi, Trichomonas vaginalis, Thalassiosira pseudonana, and Tetrahymena thermophila. Notes: 1 Fungi Sd homologs do not have the C-terminal Y460 residue. 2 Sd/TEAD is present in the amoebozoan A. castellanii (whose homolog includes the C-terminal Y460 residue), but not in D. discoideum. 3A. macrogynus Hippo homolog does not contain the SARAH domain. 4N. crassa does not encode any homolog of Warts/Lats, although other Ascomycota such as Schizosaccharomyces pombe and Aspagillus niger do encode this gene. 5 Putative A. queenslandica Yorkie homolog contains just one, instead of two, WW protein domains. 6 Putative A. queenslandica Kibra homolog contains an extra N-terminal PDZ domain. 7C. owczarzaki, C. fragrantissima and S. arctica have proteins with the LLGL protein domain that in phylogenetic analysis appear as sister-group to a clade of the LLGL-containing Tomosyn and Lgl proteins. 8 Protein domain architecture is aberrant compared to bilaterian homologs. 9 Absent in H. sapiens.

Automatic matches of the figure's words to Drosophila melanogaster gene names (unchecked): lft, sd, kibra, sav, SA1, sa, mats
